TOPBP1 (topoisomerase (DNA) II binding protein 1)
Signalling relations curated in SPIKE. Organism: Homo sapiens.

- Upstream: EGR1 activates (+) TOPBP1 by transcription regulation [Usskilat 2006, PMID 16831524]
- Upstream: ATRIP activates (+) the regulation of ATR by TOPBP1 by physical interaction, acting on TOPBP1 [Mordes 2008, PMID 18769153]
- Upstream: BRIP1 activates (+) TOPBP1 by physical interaction [Gong 2010, PMID 20159562]
- Upstream: ATR regulates (effect not stated) TOPBP1 by phosphorylation. Stokes et al (Comb Lab) [Stokes 2007, PMID 18077418]
- Upstream: ATM activates (+) TOPBP1 by phosphorylation. Xenopus [Yoo 2009, PMID 19279141]
- Upstream: Replication fork arrest activates (+) TOPBP1 [Yan 2009, PMID 19652550]
- Upstream: AKT1 activates (+) TOPBP1 by phosphorylation [Liu 2006, PMID 17006541]
- Upstream: ATM regulates (effect not stated) TOPBP1 by phosphorylation [Yoo 2007, PMID 17446169] [Yoo 2009, PMID 19279141] [Matsuoka 2007, PMID 17525332]
- Upstream: 911-complex activates (+) TOPBP1 by physical interaction. Xenopus egg extracts. [Lee 2007, PMID 17636252]
- Upstream: PML activates (+) TOPBP1 by physical interaction [Yang 2003, PMID 12919958]
- Upstream: PARP1 regulates (effect not stated) TOPBP1 by transcription regulation [Wollmann 2007, PMID 17340632]
- Downstream: TOPBP1 activates (+) ATR by physical interaction [Lee 2007, PMID 18066086] [Mordes 2008, PMID 18769153] [Lucena 2005, PMID 16285702]
- Downstream: TOPBP1 activates (+) ATR-ATRIP by physical interaction, acting on ATRIP [Mordes 2008, PMID 18769153]
- Downstream: TOPBP1 activates (+) BRIP1 by physical interaction [Gong 2010, PMID 20159562]
- Downstream: TOPBP1 activates (+) CDC45 by physical interaction [Schmidt 2008, PMID 17887956]
- Downstream: TOPBP1 activates (+) 911-complex by physical interaction, acting on RAD9A [Yan 2009, PMID 19652550]
- Downstream: TOPBP1 activates (+) POLA1 [Yan 2009, PMID 19652550]
- Downstream: TOPBP1 inhibits (-) E2F1 by physical interaction [Yang 2008, PMID 18660752] [Liu 2003, PMID 12697828]
- Interacts with: AKT1 [PMID 17006541]; CLSTN1 (Y2H) [PMID 17145710]; TBC1D4 (Y2H) [PMID 17145710]; TOPBP1 (IP) [PMID 17006541]; TOPBP1 (IP) [PMID 17006541]; E2F1 [PMID 12697828, 14576432]; SNORD12C [PMID 11934899]; PIAS2 (IP) [PMID 17006541]; RAD9A (IP) [PMID 17006541]; BRIP1 (IP) [PMID 20159562]; TOP1 (IP) [PMID 17006541]; TP53BP1 (IP) [PMID 15897014]